Nos1: innate immunity interactions
Curated in InnateDB. Organism: Mus musculus.

Calm1 interacts with Nos1 (physical association). coimmunoprecipitation, blood vessel, PMID 18635601
Dynll1 interacts with Nos1 (physical association). coimmunoprecipitation, blood vessel, PMID 18635601